Organism: Saccharomyces cerevisiae
Category: Metabolite Pathway / Metabolic

Description:
The degradation of valine starts either in the mitochondria or the cytosol. L-valine reacts with 2-oxoglutarate through a branch-chain amino acid aminotransferase resulting in the release of L-glutamate and 3-methyl-2-oxobutanoate. The latter compound reacts with 2-oxoisovalerate carboxy-lyase resulting in the release of carbon dioxide and isobutanal. Isobutanal can then be turned into isobutanol through a alcohol dehydrogenase

Reactions:
1. L-Valine + Oxoglutaric acid => L-Glutamic acid + α-Ketoisovaleric acid; catalyst: Branched-chain-amino-acid aminotransferase, mitochondrial (BAT1); EC 2.6.1.42
2. Transport: α-Ketoisovaleric acid [Mitochondrial Matrix] => α-Ketoisovaleric acid [Cytosol]
3. α-Ketoisovaleric acid + Hydrogen Ion => Carbon dioxide + 2-Methylpropanal; catalyst: pyruvate decarboxylase (PDC1, PDC5, PDC6)
4. NADH + Hydrogen Ion + 2-Methylpropanal => Isobutanol + NAD; catalyst: alcohol dehydrogenase (ADH7, ADH6)
5. L-Valine + Oxoglutaric acid => L-Glutamic acid + α-Ketoisovaleric acid; catalyst: Branched-chain-amino-acid aminotransferase, cytosolic (BAT2); EC 2.6.1.42

Proteins:
pyruvate decarboxylase 2 (PDC5, P16467); alcohol dehydrogenase subunit I (ADH7, P25377); Pyruvate decarboxylase isozyme 1 (PDC1, P06169); Pyruvate decarboxylase isozyme 3 (PDC6, P26263); alcohol dehydrogenase subunit 2 (ADH6, Q04894); Branched-chain-amino-acid aminotransferase, cytosolic (BAT2, P47176); Branched-chain-amino-acid aminotransferase, mitochondrial (BAT1, P38891)

Metabolites:
2-Methylpropanal; Carbon dioxide; Hydrogen Ion; Isobutanol; L-Glutamic acid; L-Valine; NAD; NADH; Oxoglutaric acid; α-Ketoisovaleric acid

References:
PMID 1478472, PMID 8325383, PMID 9748245, PMID 12902239, PMID 8798704, PMID 8091229, PMID 24374639, PMID 8641269, PMID 3537965, PMID 2185016, PMID 8866484, PMID 10338141, PMID 9169871, PMID 1744053, PMID 9169869, PMID 1574125, PMID 12423374, PMID 9169872, PMID 12554944

Pathway: Valine Degradation (SMP0002388, PW002489)